Organism: Saccharomyces cerevisiae S288C
Source: CYC2008 curated catalogue

Subunits:
1. CAM1
2. EFB1
3. TEF1
4. TEF2
5. TEF4

Method: Co-purification
References: PMID 3528160

Complex: eEF1